NNMT (Homo sapiens): relations recorded in PathBank
These relations were computed from reaction records, so a cited paper may support only one of the underlying steps.

NNMT catalyses a step that follows the step catalysed by GAMT [PMID 2001229, 8182091]; GNMT; MAT2A [PMID 8182091, 8575745, 9175157, 10514445, 10644686, 12163696 and 3 more]; MAT2B [PMID 8182091, 8575745, 9175157, 10514445, 10644686, 12163696 and 3 more].
NNMT catalyses a step that precedes the step catalysed by AHCY [PMID 1711890, 2596825, 7305945, 8182091, 8575745, 9586999 and 6 more]; GAMT [PMID 2001229, 8182091]; GNMT.